Compound: Caseadine
KEGG compound C09377

[Properties]
* Formula: C20H23NO4
* Exact mass: 341.1627
* Mol weight: 341.40

[Classification]
* Phytochemical compounds > Alkaloids > Alkaloids derived from tyrosine > Isoquinoline alkaloids

[Cross-references]
* CAS: 34413-12-2
* PubChem: 11568
* ChEBI: 3447
* KNApSAcK: C00001832
* NIKKAJI: J18.004A
